FDO1 (SGD:S000004752)
Organism: Saccharomyces cerevisiae S288C
Type: Gene Ontology causal activity model

Annotated activities:
- FDO1 has no recorded molecular function [no data found: GO_REF:0000015]
- FDO1 acts in donor selection [mutant phenotype: PMID 27257873]
Other statements:
- FDO1 (located in nucleus) [high throughput direct assay: PMID 11914276]